Organism: Homo sapiens
Cofactors: 4 Copper, 4 Zinc (II) ion
EC: 1.15.1.1
Copies in the complex: 4

Reactions catalysed
2 Superoxide + 2 Hydrogen Ion => Oxygen + Hydrogen peroxide

Function
Protect the extracellular space from toxic effect of reactive oxygen intermediates by converting superoxide radicals into hydrogen peroxide and oxygen.

Enzyme or complex: Extracellular superoxide dismutase [Cu-Zn] (SOD3, UniProt P08294)